Fnr regulon
Salmonella typhimurium LT2, RegPrecise 3

Biological process: Energy metabolism; Anaerobic metabolism
Effector: Oxygen
Regulator family: CRP
Regulator locus tag: STM1660.S
Regulog: Fnr - Enterobacteriales
Regulator type: Transcription factor
Regulation mode: activator (repressor)
Size: 191 genes in 68 operons
Method: comparative genomics reconstruction; positions are relative to the first gene's start codon

Regulated operons:
Operon cydA-cydB
  Sites: TTGATTTTAATCAA at -349 (score 5.3); TTGTCCGTGATCAA at -297 (score 3.9)
  cydA (STM0740): Cytochrome d ubiquinol oxidase subunit I (EC 1.10.3.-)
  cydB (STM0741): Cytochrome d ubiquinol oxidase subunit II (EC 1.10.3.-)
Operon nrfA-nrfB-nrfC-nrfD-nrfE-nrfG
  Site: TTGATTAAAGACAA at -143 (score 4.7)
  nrfA (STM4277): Nitrite reductase, cytochrome c(552)
  nrfB (STM4278.S): Cytochrome c-type protein NrfB precursor
  nrfC (STM4279): Nitrite reductase, Fe-S center subunit
  nrfD (STM4280): Nitrite reductase, NrfD component
  nrfE (STM4281): Nitrite reductase, cytochrome c-type heme lyase subunit nrfE
  nrfG (STM4282): Nitrite reductase, cytochrome c-type heme lyase subunit nrfG
Operon hmp
  Site: TTGATATACATCAT at -40 (score 4.8)
  hmp (STM2556): Nitric oxide dioxygenase (EC 1.14.12.17)
Operon glgB-glgX-glgC-glgA-glgP
  Site: TTCATTTTTATCAG at -199 (score 4)
  glgB (STM3538): 1,4-alpha-glucan (glycogen) branching enzyme, GH-13-type (EC 2.4.1.18)
  glgX (STM3537): Glycogen debranching enzyme (EC 3.2.1.-)
  glgC (STM3536): Glucose-1-phosphate adenylyltransferase (EC 2.7.7.27)
  glgA (STM3535): Glycogen synthase, ADP-glucose transglucosylase (EC 2.4.1.21)
  glgP (STM3534): Glycogen phosphorylase (EC 2.4.1.1)
Operon nuoA-nuoB-nuoD-nuoE-nuoF-nuoG-nuoH-nuoI-nuoJ-nuoK-nuoL-nuoM-nuoN
  Site: TTGATGTAAATTAA at -199 (score 4.6)
  nuoA (STM2328): NADH ubiquinone oxidoreductase chain A (EC 1.6.5.3)
  nuoB (STM2327): NADH-ubiquinone oxidoreductase chain B (EC 1.6.5.3)
  nuoD (STM2326): NADH-ubiquinone oxidoreductase chains C and D (EC 1.6.5.3)
  nuoE (STM2325): NADH-ubiquinone oxidoreductase chain E (EC 1.6.5.3)
  nuoF (STM2324): NADH-ubiquinone oxidoreductase chain F (EC 1.6.5.3)
  nuoG (STM2323.S): NADH-ubiquinone oxidoreductase chain G (EC 1.6.5.3)
  nuoH (STM2322): NADH-ubiquinone oxidoreductase chain H (EC 1.6.5.3)
  nuoI (STM2321): NADH-ubiquinone oxidoreductase chain I (EC 1.6.5.3)
  nuoJ (STM2320): NADH-ubiquinone oxidoreductase chain J (EC 1.6.5.3)
  nuoK (STM2319): NADH-ubiquinone oxidoreductase chain K (EC 1.6.5.3)
  nuoL (STM2318): NADH-ubiquinone oxidoreductase chain L (EC 1.6.5.3)
  nuoM (STM2317): NADH-ubiquinone oxidoreductase chain M (EC 1.6.5.3)
  nuoN (STM2316.S): NADH-ubiquinone oxidoreductase chain N (EC 1.6.5.3)
Operon atpI-atpB-atpE-atpF-atpH-atpA-atpG-atpD-atpC
  Site: TTGTTTGAAATCAC at -122 (score 4.2)
  atpI (STM3872): ATP synthase protein I
  atpB (STM3871): ATP synthase A chain (EC 3.6.3.14)
  atpE (STM3870): ATP synthase C chain (EC 3.6.3.14)
  atpF (STM3869): ATP synthase B chain (EC 3.6.3.14)
  atpH (STM3868): ATP synthase delta chain (EC 3.6.3.14)
  atpA (STM3867): ATP synthase alpha chain (EC 3.6.3.14)
  atpG (STM3866): ATP synthase gamma chain (EC 3.6.3.14)
  atpD (STM3865): ATP synthase beta chain (EC 3.6.3.14)
  atpC (STM3864): ATP synthase epsilon chain (EC 3.6.3.14)
Operon sdhC-sdhD-sdhA-sdhB
  Site: ATGTGAAAAAACAA at 10 (score 3.6)
  sdhC (STM0732): Succinate dehydrogenase cytochrome b-556 subunit
  sdhD (STM0733): Succinate dehydrogenase hydrophobic membrane anchor protein
  sdhA (STM0734): Succinate dehydrogenase flavoprotein subunit (EC 1.3.99.1)
  sdhB (STM0735): Succinate dehydrogenase iron-sulfur protein (EC 1.3.99.1)
Operon hypB-hypC-hypD-hypE
  Site: TTGATGAAACTGAA at -88 (score 3.7)
  hypB (STM2855): [NiFe] hydrogenase nickel incorporation-associated protein HypB
  hypC (STM2856): [NiFe] hydrogenase metallocenter assembly protein HypC
  hypD (STM2857): [NiFe] hydrogenase metallocenter assembly protein HypD
  hypE (STM2858): [NiFe] hydrogenase metallocenter assembly protein HypE
Operon narK
  Site: TTGATTTATATCAA at -73 (score 5.5)
  narK (STM1765): Nitrate/nitrite antiporter
Operon yfiD
  Sites:  at -177 (score 5.1);  at -124 (score 5.6)
  yfiD (STM2646): Stress-induced alternate pyruvate formate-lyase subunit
Operon dcuC
  Sites: TTCATCTTTAGCAA at -138 (score 3.6); GTGATTTTAATCAG at -101 (score 4.1)
  dcuC (STM0627): C4-dicarboxylate transporter DcuC (TC 2.A.61.1.1)
Operon ackA
  Site: ATGATGTTAATCAT at -92 (score 4.1)
  ackA (STM2337): Acetate kinase (EC 2.7.2.1)
Operon pepT
  Site: TTGTTAATGGTCAA at -375 (score 4.1)
  pepT (STM1227): Tripeptide aminopeptidase (EC 3.4.11.4)
Operon glpT-glpQ
  Site: TCGTTTTTTATCAT at -256 (score 3.7)
  glpT (STM2283): Glycerol-3-phosphate transporter
  glpQ (STM2282): Glycerophosphoryl diester phosphodiesterase, periplasmic (EC 3.1.4.46)
Operon narX-narL
  Site: TTGATATAAATCAA at -281 (score 5.5)
  narX (STM1766): Nitrate/nitrite sensor protein NarX (EC 2.7.3.-)
  narL (STM1767): Nitrate/nitrite response regulator protein NarL, LuxR family
Operon nirB-nirD-nirC-cysG
  Site: TTGATTTACATCAA at -72 (score 5.4)
  nirB (STM3474): Nitrite reductase, large subunit (EC 1.7.1.4)
  nirD (STM3475): Nitrite reductase, small subunit (EC 1.7.1.4)
  nirC (STM3476): Nitrite transporter
  cysG (STM3477): Siroheme synthase / Precorrin-2 oxidase (EC 1.3.1.76) / Sirohydrochlorin ferrochelatase (EC 4.99.1.4) / Uroporphyrinogen-III methyltransferase (EC 2.1.1.107)
Operon upp-uraA2
  Site: TTGATCCAGGTCAA at -103 (score 4.6)
  upp (STM2498): Uracil phosphoribosyltransferase (EC 2.4.2.9)
  uraA2 (STM2497): Uracil permease
Operon hemA-prfA-prmC
  Site: TTGTCTTAAATCAT at -131 (score 4.3)
  hemA (STM1777): Glutamyl-tRNA reductase (EC 1.2.1.70)
  prfA (STM1776): Peptide chain release factor 1
  prmC (STM1775): Protein-N(5)-glutamine methyltransferase PrmC, methylates polypeptide chain release factors RF1 and RF2
Operon yfgF
  Site: TTGACTTAAATCAA at -143 (score 5.1)
  yfgF (STM2503): Predicted cytochrome C-type biogenesis protein
Operon citC-citD-citE-citF-citX-citG
  Site: TTGATGGGTAACAA at -227 (score 4.2)
  citC (STM0058): [Citrate [pro-3S]-lyase] ligase (EC 6.2.1.22)
  citD (STM0059): Citrate lyase gamma chain, acyl carrier protein (EC 4.1.3.6)
  citE (STM0060): Citrate lyase beta chain (EC 4.1.3.6)
  citF (STM0061): Citrate lyase alpha chain (EC 4.1.3.6)
  citX (STM0062): Apo-citrate lyase phosphoribosyl-dephospho-CoA transferase (EC 2.7.7.61)
  citG (STM0063): 2-(5-triphosphoribosyl)-3-dephosphocoenzyme-A synthase (EC 2.7.8.25)
Operon citC-citD-citE-citF-citX-citG
  Site: GTGAAATAAATCAA at -182 (score 4.1)
  citC (STM0624): [Citrate [pro-3S]-lyase] ligase (EC 6.2.1.22)
  citD (STM0623): Citrate lyase gamma chain, acyl carrier protein (EC 4.1.3.6)
  citE (STM0622): Citrate lyase beta chain (EC 4.1.3.6)
  citF (STM0621): Citrate lyase alpha chain (EC 4.1.3.6)
  citX (STM0620): Apo-citrate lyase phosphoribosyl-dephospho-CoA transferase (EC 2.7.7.61)
  citG (STM0619): 2-(5-triphosphoribosyl)-3-dephosphocoenzyme-A synthase (EC 2.7.8.25)
Operon purM-purN
  Site: TTGACCTGGATCAA at -309 (score 4.4)
  purM (STM2499.S): Phosphoribosylformylglycinamidine cyclo-ligase (EC 6.3.3.1)
  purN (STM2500): Phosphoribosylglycinamide formyltransferase (EC 2.1.2.2)
Operon ndh
  Site: TTGATGCACATCAA at -150 (score 4.8)
  ndh (STM1211): NADH dehydrogenase (EC 1.6.99.3)
Operon ybhK
  Site: TTGATATATATCAT at -146 (score 4.8)
  ybhK (STM0801): Predicted transferase, NAD(P)-binding
Operon pfkA
  Site: CTGACCTGAATCAA at -126 (score 4)
  pfkA (STM4062): 6-phosphofructokinase (EC 2.7.1.11)
Operon frdA-frdB-frdC-frdD
  Site: TTAATCAAAATCAA at -191 (score 4.4)
  frdA (STM4343): Succinate dehydrogenase flavoprotein subunit (EC 1.3.99.1)
  frdB (STM4342): Succinate dehydrogenase iron-sulfur protein (EC 1.3.99.1)
  frdC (STM4341): Fumarate reductase subunit C
  frdD (STM4340): Fumarate reductase subunit D
Operon narG-narH-narJ-narI
  Site: TTGATCGTTATCAA at -105 (score 4.7)
  narG (STM1764): Respiratory nitrate reductase alpha chain (EC 1.7.99.4)
  narH (STM1763): Respiratory nitrate reductase beta chain (EC 1.7.99.4)
  narJ (STM1762): Respiratory nitrate reductase delta chain (EC 1.7.99.4)
  narI (STM1761): Respiratory nitrate reductase gamma chain (EC 1.7.99.4)
Operon hcp-hcr
  Site: TTGCGCTAAATCAA at -110 (score 4.4)
  hcp (STM0937): Hydroxylamine reductase (EC 1.7.-.-)
  hcr (STM0936): NADH oxidoreductase hcr (EC 1.-.-.-)
Operon glpA-glpB-glpC
  Site: ATGATAAAAAACGA at -30 (score 3.8)
  glpA (STM2284): Anaerobic glycerol-3-phosphate dehydrogenase subunit A (EC 1.1.5.3)
  glpB (STM2285): Anaerobic glycerol-3-phosphate dehydrogenase subunit B (EC 1.1.5.3)
  glpC (STM2286): Anaerobic glycerol-3-phosphate dehydrogenase subunit C (EC 1.1.5.3)
Operon focA-pflB
  Site: ATGATCTATATCAA at -74 (score 4.9)
  focA (STM0974): Formate efflux transporter (TC 2.A.44 family)
  pflB (STM0973): Pyruvate formate-lyase (EC 2.3.1.54)
Operon citA-citB
  Site: TTGATTTATTTCAC at -216 (score 4.1)
  citA (STM0625): Anaerobic citrate fermentation two-component regulatory system sensor kinase CitA (EC 2.7.3.-)
  citB (STM0626): Anaerobic citrate fermentation two-component regulatory system, response regulator CitB, OmpR family
Operon dmsA-dmsB-dmsC
  Site:  at -96 (score 4.2)
  dmsA (STM0964): Anaerobic dimethyl sulfoxide reductase chain A (EC 1.8.99.-)
  dmsB (STM0965): Anaerobic dimethyl sulfoxide reductase chain B (EC 1.8.99.-)
  dmsC (STM0966): Anaerobic dimethyl sulfoxide reductase chain C (EC 1.8.99.-)
Operon malP-malQ
  Site: TCAATAAAGATCAA at 16 (score 3.7)
  malP (STM3514): Maltodextrin phosphorylase (EC 2.4.1.1)
  malQ (STM3513): 4-alpha-glucanotransferase (amylomaltase) (EC 2.4.1.25)
Operon yhjA
  Site: TTGATACCAATCAA at -110 (score 4.7)
  yhjA (STM3820): Cytochrome c551 peroxidase (EC 1.11.1.5)
Operon ybiY-ybiW
  Site: TTGACGCACATCAA at -69 (score 4.4)
  ybiY (STM0844): Pyruvate formate-lyase activating enzyme (EC 1.97.1.4)
  ybiW (STM0843): Pyruvate formate-lyase (EC 2.3.1.54)
Operon yhcC
  Site: TTGATCCAGGTCAT at -75 (score 4)
  yhcC (STM3329): COG1242: Predicted Fe-S oxidoreductase
Operon ydeJ
  Site: TTGACCGCCGTCAT at -347 (score 3.3)
  ydeJ (STM2830): Competence/damage-inducible protein CinA
Operon ydeJ
  Site: GTCATATGCATCAA at -238 (score 3.6)
  ydeJ (STM1514): Competence/damage-inducible protein CinA
Operon ompW
  Site: TTAATCTGGATCAA at -117 (score 4.1)
  ompW (STM1732): outer membrane protein W; colicin S4 receptor; putative transporter
Operon moaA-moaB-moaC-moaD-moaE
  Site: ATGATATATATCAA at -264 (score 5)
  moaA (STM0802): Molybdenum cofactor biosynthesis protein MoaA
  moaB (STM0803): Molybdenum cofactor biosynthesis protein MoaB
  moaC (STM0804): Molybdenum cofactor biosynthesis protein MoaC
  moaD (STM0805): Molybdenum cofactor biosynthesis protein MoaD
  moaE (STM0806): Molybdenum cofactor biosynthesis protein MoaE
Operon fdnG-fdnH-fdnI
  Site: TTGATTTGACGCAA at -126 (score 3.9)
  fdnG (STM1570): Formate dehydrogenase N alpha subunit (EC 1.2.1.2) @ selenocysteine-containing
  fdnH (STM1569): Formate dehydrogenase O beta subunit (EC 1.2.1.2)
  fdnI (STM1568): Formate dehydrogenase N gamma subunit (EC 1.2.1.2)
Operon acnA
  Site: TTGATTAAACACAG at -301 (score 3.9)
  acnA (STM1712): Aconitate hydratase (EC 4.2.1.3); 2-methylisocitrate dehydratase (EC 4.2.1.99)
Operon pitA
  Site: GTGATATCAAACAA at -116 (score 4.2)
  pitA (STM3589): Phosphate transporter, low-affinity
Operon norV-norW
  Site: TCAATACAAATCAA at -89 (score 3.7)
  norV (STM2840): Anaerobic nitric oxide reductase flavorubredoxin
  norW (STM2841): Nitric oxide reductase FlRd-NAD(+) reductase (EC 1.18.1.-)
Operon nrdD-nrdG
  Sites: TTGTTCTACATCAA at -249 (score 5); TTGATGCAAATCAC at -218 (score 4.2)
  nrdD (STM4452): Ribonucleotide reductase of class III (anaerobic), large subunit (EC 1.17.4.2)
  nrdG (STM4451): Ribonucleotide reductase of class III (anaerobic), activating protein (EC 1.97.1.4)
Operon katG
  Site: TTGATCTACATCTC at -126 (score 3.8)
  katG (STM4106): Catalase (EC 1.11.1.6) / Peroxidase (EC 1.11.1.7)
Operon ysgA
  Site: ATGACGTAAAACAA at -169 (score 4.2)
  ysgA (STM3967): Predcited carboxymethylenebutenolidase (EC 3.1.1.45)
Operon gltA
  Site: TCGAAATTAATCAA at -213 (score 3.9)
  gltA (STM0730): Citrate synthase (EC 2.3.3.1)
Operon pdhR-aceE-aceF-lpdA
  Site: CTGATTTCAATCAA at -116 (score 4.7)
  pdhR (STM0151): Pyruvate dehydrogenase complex transcriptional regulator PdhR, GntR family
  aceE (STM0152): Pyruvate dehydrogenase E1 component (EC 1.2.4.1)
  aceF (STM0153): Dihydrolipoamide acetyltransferase component of pyruvate dehydrogenase complex (EC 2.3.1.12)
  lpdA (STM0154): Dihydrolipoamide dehydrogenase of pyruvate dehydrogenase complex (EC 1.8.1.4)
Operon feoA-feoB-feoC
  Site: TTGAGCCATATCAA at -204 (score 4.4)
  feoA (STM3505): Ferrous iron transport protein A
  feoB (STM3506): Ferrous iron transport protein B
  feoC (STM3507): Ferrous iron-sensisng transcriptional regulator FeoC, FeoC family
Operon adhE
  Site: TTGATTTAGATCAC at -238 (score 4.7)
  adhE (STM1749): Alcohol dehydrogenase (EC 1.1.1.1); Acetaldehyde dehydrogenase (EC 1.2.1.10)
Operon dcuB-fumB
  Site: TTCACAAAAATCAG at -72 (score 3.5)
  dcuB (STM4301): C4-dicarboxylate transporter DcuB
  fumB (STM4300): Fumarate hydratase class I, anaerobic (EC 4.2.1.2)
Operon dcuS-dcuR
  Sites: TTGATTGTGATCAA at -274 (score 4.8); CTGATGAAAATAAA at -177 (score 3.9)
  dcuS (STM4304): Fumarate respiration sensor kinase protein DcuS
  dcuR (STM4303): Fumarate respiration transcriptional regulator DcuR
Operon yecR
  Site: TTACCTTTAATCAA at -97 (score 3.6)
  yecR (STM1934): putative outer membrane lipoprotein
Operon napF-napD-napA-napG-napH-napB-napC-ccmA-ccmB-ccmC-ccmD-ccmE-ccmF-ccmG-ccmH
  Site: CTTATTTACAAAAA at -90 (score 3.3)
  napF (STM2261): Ferredoxin-type protein NapF (periplasmic nitrate reductase)
  napD (STM2260): Periplasmic nitrate reductase component NapD
  napA (STM2259): Periplasmic nitrate reductase precursor (EC 1.7.99.4)
  napG (STM2258): Ferredoxin-type protein NapG (periplasmic nitrate reductase)
  napH (STM2257): Polyferredoxin NapH (periplasmic nitrate reductase)
  napB (STM2256): Nitrate reductase cytochrome c550-type subunit
  napC (STM2255): Cytochrome c-type protein NapC
  ccmA (STM2254): ABC transporter involved in cytochrome c biogenesis, ATPase component CcmA
  ccmB (STM2253): ABC transporter involved in cytochrome c biogenesis, CcmB subunit
  ccmC (STM2252): Cytochrome c-type biogenesis protein CcmC, putative heme lyase for CcmE
  ccmD (STM2251): Cytochrome c-type biogenesis protein CcmD, interacts with CcmCE
  ccmE (STM2250): Cytochrome c-type biogenesis protein CcmE, heme chaperone
  ccmF (STM2249): Cytochrome c heme lyase subunit CcmF
  ccmG (STM2248): Cytochrome c-type biogenesis protein CcmG/DsbE, thiol:disulfide oxidoreductase
  ccmH (STM2247): Cytochrome c heme lyase subunit CcmL / Cytochrome c heme lyase subunit CcmH
Operon STM3820-ccmA-ccmB-ccmC-ccmD-ccmE-ccmF-ccmG-ccmH
  Site: TTGATACCAATCAA at -110 (score 4.7)
  STM3820: Cytochrome c551 peroxidase (EC 1.11.1.5)
  ccmA (STM3819): ABC transporter involved in cytochrome c biogenesis, ATPase component CcmA
  ccmB (STM3818): ABC transporter involved in cytochrome c biogenesis, CcmB subunit
  ccmC (STM3817): Cytochrome c-type biogenesis protein CcmC, putative heme lyase for CcmE
  ccmD (STM3816): Cytochrome c-type biogenesis protein CcmD, interacts with CcmCE
  ccmE (STM3815): Cytochrome c-type biogenesis protein CcmE, heme chaperone
  ccmF (STM3814): Cytochrome c heme lyase subunit CcmF
  ccmG (STM3813): Cytochrome c-type biogenesis protein CcmG/DsbE, thiol:disulfide oxidoreductase
  ccmH (STM3812): Cytochrome c heme lyase subunit CcmL / Cytochrome c heme lyase subunit CcmH
Operon yjiH-yjiG-iadA-yjiE
  Site: TTGACTAACGTCAA at -283 (score 4.4)
  yjiH (STM4514.S): putative inner membrane protein
  yjiG (STM4513): Putative membrane protein
  iadA (STM4512): Isoaspartyl dipeptidase (EC 3.4.19.5) @ Asp-X dipeptidase
  yjiE (STM4511): putative transcriptional regulator, LysR family
Operon cyoA-cyoB-cyoC-cyoD-cyoE
  Site: TTTATTGATAATAA at -268 (score 3.4)
  cyoA (STM0443): Cytochrome O ubiquinol oxidase subunit II (EC 1.10.3.-)
  cyoB (STM0442): Cytochrome O ubiquinol oxidase subunit I (EC 1.10.3.-)
  cyoC (STM0441): Cytochrome O ubiquinol oxidase subunit III (EC 1.10.3.-)
  cyoD (STM0440): Cytochrome O ubiquinol oxidase subunit IV (EC 1.10.3.-)
  cyoE (STM0439): Heme O synthase, protoheme IX farnesyltransferase (EC 2.5.1.-) COX10-CtaB
Operon dcuA
  Site: TTGTTAAACAACAA at -25 (score 4.4)
  dcuA (STM4325): Anaerobic C4-dicarboxylate transporter
Operon ung
  Sites: TTGATTTAAATCAA at -208 (score 5.6); TTGTTTTACATCAA at -155 (score 5.1)
  ung (STM2647): Uracil-DNA glycosylase (EC 3.2.2.27)
Operon dcuA
  Site: TTGTTAAACAACAA at -25 (score 4.4)
  dcuA (STM4325): C4-dicarboxylate transporter DcuA
Operon gdhA
  Site: CTGATAAAACGCAA at -51 (score 3.4)
  gdhA (STM1299): NADP-specific glutamate dehydrogenase (EC 1.4.1.4)
Operon soxS
  Site: TCGCTTTACCTCAA at -83 (score 3.8)
  soxS (STM4265): AraC-family transcriptional regulator
Operon soxR
  Site: TTGAGGTAAAGCGA at -17 (score 3.4)
  soxR (STM4266): redox-sensitive transcriptional activator (MerR-family transcriptional regulator)
Operon STM1499-STM1498-ynfG-ynfH-ynfI
  Site: TTGACATGGATTAA at -116 (score 3.7)
  STM1499: Anaerobic dimethyl sulfoxide reductase chain A (EC 1.8.99.-)
  STM1498: Anaerobic dimethyl sulfoxide reductase chain A (EC 1.8.99.-)
  ynfG (STM1497): Anaerobic dimethyl sulfoxide reductase chain B (EC 1.8.99.-)
  ynfH (STM1496): Anaerobic dimethyl sulfoxide reductase chain C (EC 1.8.99.-)
  ynfI (STM1495): Putative oxidoreductase component of anaerobic dehydrogenases; Functional role page for Chaperone protein TorD
Operon fnr
  Site: TTGACAAATATCAA at -33 (score 4.7)
  fnr (STM1660.S): Fumarate and nitrate reduction regulatory protein
Operon tdcA-tdcB-tdcC-tdcD-tdcE-tdcG
  Site: TTGATTGAAATCAG at -184 (score 4.7)
  tdcA (STM3245): Threonine catabolism transcriptional regulator TdcA, LysR family
  tdcB (STM3244): Threonine dehydratase, catabolic (EC 4.3.1.19)
  tdcC (STM3243): L-threonine transporter, anaerobically inducible
  tdcD (STM3242): Propionate kinase (EC 2.7.2.15) / Acetate kinase (EC 2.7.2.1)
  tdcE (STM3241): 2-ketobutyrate formate-lyase (EC 2.3.1.-) / Pyruvate formate-lyase (EC 2.3.1.54)
  tdcG (STM3240): Predicted L-serine dehydratase (EC 4.3.1.17) TdcG
Operon arcA
  Site: TTGATATATGTCAA at -291 (score 5.1)
  arcA (STM4598): Aerobic respiration control protein arcA
